MNXR189221: UDP-N-acetylmuramoyl-L-alanyl-D-glutamate:D-lysine alpha-ligase (ADP-forming)

Reaction: N(6)-(UDP-N-acetyl-alpha-D-muramoyl-L-alanyl-gamma-D-glutamyl)-D-lysine + H(+) + ADP + phosphate = D-lysine + ATP + UDP-N-acetyl-alpha-D-muramoyl-L-alanyl-D-glutamate
Mass and charge balanced.
Compounds:
- N(6)-(UDP-N-acetyl-alpha-D-muramoyl-L-alanyl-gamma-D-glutamyl)-D-lysine (MNXM1103782; chebi:83912), C34H52N7O24P2, charge -3, SMILES CC(=O)N[C@H]1[C@@H](OP(=O)([O-])OP(=O)([O-])OC[C@H]2O[C@@H](N3C=CC(=O)NC3=O)[C@H](O)[C@@H]2O)O[C@H](CO)[C@@H](O)[C@@H]1O[C@H](C)C(=O)N[C@@H](C)C(=O)N[C@H](CCC(=O)NCCCC[C@@H]([NH3+])C(=O)[O-])C(=O)[O-]
- H(+) (MNXM1; mnx:PROTON), H, charge 1, SMILES [H+]
- ADP (MNXM40333; chebi:456216), C10H12N5O10P2, charge -3, SMILES NC1=NC=NC2=C1N=CN2[C@@H]1O[C@H](COP(=O)([O-])OP(=O)([O-])[O-])[C@@H](O)[C@H]1O
- phosphate (MNXM9; chebi:43474), HO4P, charge -2, SMILES [H]OP(=O)([O-])[O-]
- D-lysine (MNXM1364269; chebi:32557), C6H15N2O2, charge 1, SMILES [NH3+]CCCC[C@@H]([NH3+])C(=O)[O-]
- ATP (MNXM3; chebi:30616), C10H12N5O13P3, charge -4, SMILES NC1=NC=NC2=C1N=CN2[C@@H]1O[C@H](COP(=O)([O-])OP(=O)([O-])OP(=O)([O-])[O-])[C@@H](O)[C@H]1O
- UDP-N-acetyl-alpha-D-muramoyl-L-alanyl-D-glutamate (MNXM741611; chebi:83900), C28H39N5O23P2, charge -4, SMILES CC(=O)N[C@H]1[C@@H](OP(=O)([O-])OP(=O)([O-])OC[C@H]2O[C@@H](N3C=CC(=O)NC3=O)[C@H](O)[C@@H]2O)O[C@H](CO)[C@@H](O)[C@@H]1O[C@H](C)C(=O)N[C@@H](C)C(=O)N[C@H](CCC(=O)[O-])C(=O)[O-]
EC numbers: 6.3.2.37 (UDP-N-acetylmuramoyl-L-alanyl-D-glutamate--D-lysine ligase)

The same reaction in each source database:
- KEGG R09596 (UDP-N-acetylmuramoyl-L-alanyl-D-glutamate:D-lysine alpha-ligase (ADP-forming)): ATP + UDP-N-acetylmuramoyl-L-alanyl-D-glutamate + D-Lysine <=> ADP + Orthophosphate + N6-(UDP-N-acetyl-alpha-D-muramoyl-L-alanyl-gamma-D-glutamyl)-D-lysine
- MetaCyc RXN-12042: UDP-N-acetyl-alpha-D-muramoyl-L-alanyl-D-glutamate + D-lysine + ATP => UDP-N-acetyl-alpha-D-muramoyl-L-alanyl-gamma-D-glutamyl-Nepsilon-D-lysine + ADP + phosphate + H+
- Rhea 25273: UDP-N-acetyl-alpha-D-muramoyl-L-alanyl-D-glutamate + D-lysine + ATP = N(6)-(UDP-N-acetyl-alpha-D-muramoyl-L-alanyl-gamma-D-glutamyl)-D-lysine + ADP + phosphate + H(+)
- ModelSEED rxn22343 (D-lysine-adding enzyme; RXN-12042.c; UDP-MurNAc-L-Ala-D-Glu:D-Lys ligase; UDP-N-acetylmuramoyl-L-alanyl-D-glutamate-D-lysine ligase; UDP-N-acetylmuramoyl-L-alanyl-D-glutamate:L-lysine alpha-ligase (ADP-forming)): ATP + UDP-N-acetylmuramoyl-L-alanyl-D-glutamate + D-Lysine = ADP + Phosphate + H+ + UDP-N-acetylmuramoyl-L-alanyl-gamma-D-glutamyl-D-lysine
